Compound: 2-Aminoethylphosphonate
KEGG compound C03557
Also called: (2-Aminoethyl)phosphonate; Ciliatine

[Properties]
Formula: C2H8NO3P
Exact mass: 125.0242
Mol weight: 125.06

[Reactions]
2-Aminoethylphosphonate + Pyruvate <=> Phosphonoacetaldehyde + L-Alanine (R04152, EC 2.6.1.37)
CTP + 2-Aminoethylphosphonate <=> Diphosphate + CMP-2-aminoethylphosphonate (R04247, EC 2.7.7.107, 2.7.7.14)
2-Aminoethylphosphonate + Hydrogen peroxide <=> Ethanolamine + Orthophosphate (R04248, EC 4.99.1.-)
2-Aminoethylphosphonate <=> (2-Amino-1-hydroxyethyl)phosphonate (R04249, EC 1.1.99.-)
2-Aminoethylphosphonate <=> N-Monomethyl-2-aminoethylphosphonate (R04250)
2-Aminoethylphosphonate <=> Ciliatocholate (R04252)
2-Aminoethylphosphonate + 2-Oxoglutarate + Oxygen <=> (2-Amino-1-hydroxyethyl)phosphonate + Succinate + CO2 (R10724, EC 1.14.11.46)
Acetyl-CoA + 2-Aminoethylphosphonate <=> 2-Acetamidoethylphosphonate + CoA (R11479, EC 2.3.1.280)
2-Aminoethylphosphonate + Oxygen + H2O <=> Phosphonoacetaldehyde + Ammonia + Hydrogen peroxide (R13389, EC 1.5.3.27)

[Pathways]
Phosphonate and phosphinate metabolism (map00440)
Metabolic pathways (map01100)
Microbial metabolism in diverse environments (map01120)
ABC transporters (map02010)

[Cross-references]
CAS: 2041-14-7
PubChem: 6353
ChEBI: 15573
PDB-CCD: P7I[PDBj]
J-GLOBAL: J13.761H
